GOLGA6B (Homo sapiens): relations recorded in Comparative Toxicogenomics Database

GOLGA6B is affected by 2-palmitoylglycerol [PMID 37199045]; valproic acid [PMID 29154799].